MNXR170058: methylated-DNA--[protein]-cysteine S-methyltransferase

Reaction: L-cysteinyl-[protein] + a 4-O-methyl-thymidine in DNA = S-methyl-L-cysteinyl-[protein] + a thymidine in DNA
Not balanced or not checked.
EC numbers: 2.1.1.63 (methylated-DNA--[protein]-cysteine S-methyltransferase)

The same reaction in each source database:
- Rhea 53428: a 4-O-methyl-thymidine in DNA + L-cysteinyl-[protein] = a thymidine in DNA + S-methyl-L-cysteinyl-[protein]
